iETEC_1333: Folate Metabolism
Organism: Escherichia coli ETEC H10407
9 reactions and 10 genes.

- Glycolaldehyde + H2O + NAD+ => Glycolate + 2 H+ + NADH in the cytosol. Glycolaldehyde dehydrogenase (EC 1.2.1.21), encoded by ETEC_1487.
- Glycine + NAD+ + 5,6,7,8-Tetrahydrofolate => CO2 + 5,10-Methylenetetrahydrofolate + NADH + Ammonium in the cytosol. Glycine Cleavage System (EC 1.4.4.2, 1.8.1.4, 2.1.2.10), encoded by ETEC_3097 and ETEC_3096 and ETEC_3098 and ETEC_0112.
- 5,10-Methylenetetrahydrofolate + NADP+ <=> 5,10-Methenyltetrahydrofolate + NADPH in the cytosol. Methylenetetrahydrofolate dehydrogenase (NADP) (EC 1.5.1.5), encoded by ETEC_0581.
- H2O + 5,10-Methenyltetrahydrofolate <=> 10-Formyltetrahydrofolate + H+ in the cytosol. Methenyltetrahydrofolate cyclohydrolase (EC 3.5.4.9, 1.5.1.15), encoded by ETEC_0581.
- 10-Formyltetrahydrofolate + H2O => Formate + H+ + 5,6,7,8-Tetrahydrofolate in the cytosol. Formyltetrahydrofolate deformylase (EC 3.5.1.10), encoded by ETEC_1336.
- ATP + Formate + 5,6,7,8-Tetrahydrofolate => 10-Formyltetrahydrofolate + ADP + Phosphate in the cytosol. Formate-tetrahydrofolate ligase (EC 6.3.4.3), no gene assigned.
- H2O + 5,10-Methenyltetrahydrofolate => 5-Formyltetrahydrofolate + H+ in the cytosol. Tetrahydrofolate aminomethyltransferase (EC 2.1.2.10), encoded by ETEC_2708.
- 5-Formyltetrahydrofolate + H+ => H2O + 5,10-Methenyltetrahydrofolate in the cytosol. Aminomethyltransferase (EC 2.1.2.10), encoded by ETEC_3104.
- 2 H+ + 5,10-Methylenetetrahydrofolate + NADH => 5-Methyltetrahydrofolate + NAD+ in the cytosol. 5,10-methylenetetrahydrofolate reductase (NADH) (EC 1.5.1.20), encoded by ETEC_4210.

Genes: ETEC_1487, ETEC_3097, ETEC_3096, ETEC_3098, ETEC_0112, ETEC_3104, ETEC_1336, ETEC_0581, ETEC_4210, ETEC_2708